Complex: High-throughput cluster 317
Organism: Saccharomyces cerevisiae S288C
Source: YHTP2008, clusters from affinity purification and mass spectrometry

Subunits:
CDC34
CDC53

Related known complex: SCF-GRR1 complex